Caption: A. The HMG box is necessary for nuclear import of SOX14A and SOX14B. The N-termini NLS mediate the nuclear translocation of SOX14A/B through a calmodulin-dependent pathway and C-termini NLS interacts with importin-β pathway to stimulate nuclear transport. Both E. sinensis SOX14A and SOX14B contains an imperfect hydrophobic NES, which is sensitive to the CRM1-specific inhibitor LMB. B. The classical pathways of the nucleocytoplasm transport of SOX9/10 are well established. The calmodulin and importin-β can facilitate the nuclear import of SOXE group protein SOX9 and SOX10. And the classical leucine-rich sequence of HMG box is necessary and sufficient to export the SOX9/10 protein out of the nucleus. In our study, we found that the N-termini NLS and the C-termini NLS of SOX14A/B mediates the nuclear import across the nuclear pore complex, this could be mediated by calmodulin and Importin-β. Strikingly, we found a new nonconventional nuclear export pathway which activates SOX14A and SOX14B transport from the nucleus to the cytoplasm through the CRM1-dependent pathway. We demonstrated that the leucine-rich NES sequence located in the HMG box is response to leptomycin B. This indicated that the NES signals that required for nuclear export are not only existed in the well-known SOX9/10. The other SOX proteins, such as SOX14A and SOX14B, also have the functional NES signals.
Paper: Nucleocytoplasmic shuttling of SOX14A and SOX14B transcription factors. Zhen-Yu She, et al. Oncotarget. 2017 Jul 18;8(29):46955-46968. PMC5564536, F7
Pathway figure: Nucleocytoplasmic shuttling of SOX14A and SOX14B transcription factors
